Curated chemical-gene interactions, Comparative Toxicogenomics Database
Organism: Bos taurus

Interactions in context:
- [GGT1 protein results in increased metabolism of [acetaminophen cysteine co-treated with Glutathione]] which results in increased abundance of the compound (PMID 15629191)

Compound: gamma-glutamylcysteinylacetominophen (MeSH C497432)
